Automatic matches of the figure's words to Homo sapiens gene names (unchecked): JAK2, STAT6, MAVS, JAK3, JAK1, LSP1, IFNA6, IFNA1, TYK2, IL1B, IL27, IL6, TBK1, TNF, CCL3, CCL4, MYD88, IFNAR2, IFNB1, IKBKE, IL10, IL18, STAT5A, AKT3, SYK, IFNA8, IFNA10, IFNA13, IFNA16, TYROBP, CD209, STAT1, STAT2, IFNA2, IFNA4, IFNA5, IFNA7, AKT1, AKT2, CCL2, IFNA17, IFNA21, STAT5B, STAT3, STAT4, IFNA14

Caption: Endosomal TLR3 and TLR7 induce two signaling pathways leading to type I IFN and cytokines responses. Although TLR3 and TLR7 induce similar responses against DENV, they use different adapter molecules to induce gene expression. TLR3 associates with TRIF, while TLR7 forms a complex with MYD88. CLEC5A is a potent inducer of cytokines via adapter molecules DAP10 and DAP12. This leads to the activation of kinases Syk and Akt and the induction of IL-6, TNF, CCL3 and CXCL8. In addition, CLEC5A activates NLRP3 inflammasomes, which process pro IL-1β and IL-18 into maturate IL-1β and IL-18, respectively. DC-SIGN signaling in response to manosylated ligands involves adapter protein LSP1 and kinase Raf-1. DC-SIGN triggering modulates NFκB activation via Raf-1 and possibly enhances CLEC5A-mediated IL-1β, IL-6 and TNF production. Direct MR activation leads to IL-10 production, although it does not contain a known signaling motif. RIG-I and MDA5 signal via adapter molecule MAVS to induce two distinct signaling pathways. One pathway leads to IL-1β, IL-6, TNF, CCL2, CLL3, CLL4 expression while the other signaling pathway involves kinases TBK1 and IKKε to induce type I and type III IFN. Notably, RLR-induced type I IFN triggers IFNα/βR signaling via JAK/STAT which is modulated by RLR-activated IKKε to induce IL-27 in addition to antiviral ISGs. In the absence of RLR-IFNα/βR crosstalk, IFNα/βR signaling leads to ISGs induction without IL-27.ISGs: IFN-stimulated genes; MR: Mannose receptor.
Paper: Innate immune receptors drive dengue virus immune activation and disease. Joris Sprokholt, et al. Future Virol. 2017 Mar;13(4):287-305. PMC6004600, Figure 2.
Pathway figure: Innate immune receptors drive dengue virus immune activation and disease
